Reaction: acetyl-CoA (MNXM1104266) + (3Z,6Z)-dodecadienoyl-CoA (MNXM1106027) = 3-oxo-cis,cis-5,8-tetradecadienoyl-CoA (MNXM166234) + 4 H(+) (MNXM1) + CoA (MNXM727276)
Mass and charge balanced.

The same reaction in each source database:
- BiGG: Acetyl-CoA + Cis,Cis-3,6-Dodecadienoyl Coenzyme A = Coenzyme A + 3-oxo-cis,cis-5,8-tetradecadienoyl-CoA

Names: Acetyl Coenzyme A C-Acyltransferase

Source identifiers: BiGG RE1533M, BiGG RE1533X
MetaNetX MNXR162464
